Lipopolysaccharide Biosynthesis (MetaCyc pathway class)

ModelSEED biochemistry holds 59 reactions in this class.

Broader classes: Cell Structure Biosynthesis

Narrower classes: Kdo Transfer to Lipid IVA; O-Antigen Biosynthesis

Pathways whose reactions all fall in this class (16):
- β-D-galactosaminyl-(1→3)-N-acetyl-α-D-galactosamine biosynthesis (4 reactions)
- (Kdo)2-lipid A biosynthesis I (2 reactions)
- CMP-3-deoxy-D-manno-octulosonate biosynthesis (7 reactions)
- dTDP-L-rhamnose biosynthesis (2 reactions)
- dTDP-N-acetylthomosamine biosynthesis (4 reactions)
- enterobacterial common antigen biosynthesis (11 reactions)
- Escherichia coli serotype O86 O-antigen biosynthesis (7 reactions)
- Escherichia coli serotype O9a O-antigen biosynthesis (10 reactions)
- Kdo transfer to lipid IVA I (2 reactions)
- Kdo transfer to lipid IVA II (2 reactions)
- Kdo transfer to lipid IVA III (Chlamydia) (5 reactions)
- Kdo8N transfer to lipid IVA (2 reactions)
- lipid IVA biosynthesis (6 reactions)
- polymyxin resistance (9 reactions)
- superpathway of (Kdo)2-lipid A biosynthesis (19 reactions)
- UDP-N-acetyl-α-D-mannosaminouronate biosynthesis (2 reactions)